Regulator: AZU1 (azurocidin 1)
Species: Homo sapiens
Database: CollecTRI2
Regulator class: other regulator or complex
Content: signed links from curated resources and from text mining of abstracts (ExTRI2); counts in brackets are statements of an increase or a decrease

Activated targets (1):
- PRKCD (protein kinase C delta): GOA; PMID 24008408
